Phospholipid-binding tumor suppressor ANXA7 linked to the interrelated FGF8 and cyclin E pathways through Ca/phospholipid signaling in prostate cancer
Cyclin E and FGF8 are downstream cell growth regulators in distinct tumor suppressor effects of ANXA7 in hormone-resistant cancer cells of breast versus prostate origin. A Bera, et al. Trends Cancer Res. 2018;13:55-62. PMC6200414, F3

Custom pathway of FGF-signaling with interrelated ANXA7, FGF8 and cyclin E links (all three highlighted in blue) was developed using the Ingenuity Pathways Analysis, IPA as described in ‘Materials and Methods’. Additional ANXA7 links are presented on a small image in the left corner. Overlay with gene expression profile (red – upregulated, green – downregulated) corresponds to the prostate cancer subtype.

Text mining of the figure suggests these Homo sapiens genes: ELK1, FGF1, CBL, CP, IGF1, FGF8, CCNE1, GRP, HGF, RAC1, GRB2, HRAS, GAB1, BDKRB2, SOST, ITPR1, ANXA7, STAT3, LGALS3, MAPKAPK2, PTEN, AR, SRI, PTK2B, EGFR, APOA1, GAST, CYP1A1, SPR, CRAT
